alpha-naphthoflavone
Cavia porcellus, Comparative Toxicogenomics Database, MeSH C011512

Alpha-naphthoflavone results in decreased activity of protein:
- AHR (PMID 8937476)

Interactions in context:
- alpha-naphthoflavone binds to and results in decreased activity of AHR protein (PMID 9176739)
- [alpha-naphthoflavone binds to and results in decreased activity of AHR protein] which results in decreased susceptibility to Tetrachlorodibenzodioxin (PMID 9176739)
- alpha-naphthoflavone inhibits the reaction [Tetrachlorodibenzodioxin results in increased activity of AHR protein] (PMID 12644593)
- alpha-naphthoflavone inhibits the reaction [Tetrachlorodibenzodioxin results in increased activity of SRC protein] (PMID 8937476)
